# GH-GHR complex

Organism: Homo sapiens

## Subunits
Somatotropin (GH1, UniProt P01241). Plays an important role in growth control. Its major role in stimulating body growth is to stimulate the liver and other tissues to secrete IGF-1. It stimulates both the differentiation and proliferation of myoblasts. It also stimulates amino acid uptake and protein synthesis in muscle and other tissues.
Growth hormone receptor (GHR, UniProt P10912). Receptor for pituitary gland growth hormone involved in regulating postnatal body growth. On ligand binding, couples to the JAK2/STAT5 pathway (By similarity).

## Reactions it takes part in
GH-GHR complex => Lysophosphatidic acid receptor 4